Reaction: N-Acetyl-D-glucosamino-1,5-lactone + H2O <=> N-Acetyl-D-glucosaminate
KEGG reaction R12974

Equation
N-Acetyl-D-glucosamino-1,5-lactone + H2O <=> N-Acetyl-D-glucosaminate

Compounds
H2O (C00001, H2O)
N-Acetyl-D-glucosaminate (C01133, C8H15NO7)
N-Acetyl-D-glucosamino-1,5-lactone (C22488, C8H13NO6)

Substrate-product pairs
N-Acetyl-D-glucosaminate / N-Acetyl-D-glucosamino-1,5-lactone (RC00537)

Enzymes
N-acylhexosamine oxidase (EC 1.1.3.29)

Comment
spontaneous
the second step of two-step reaction (see R01203, R12973+R12974)
